Ganglioside NeuGc-LacNAc-GM1(NeuGc)(d18:0)

SwissLipids class SLM:000758508.
Synonyms: alpha-N-glycoloylneuraminosyl-(2->3)-beta-D-galactosyl-(1->4)-N-acetyl-beta-D-glucosaminyl-(1->3)-beta-D-galactosyl-(1->3)-N-acetyl-beta-D-galactosaminyl-(1->4)-[alpha-N-glycoloylneuraminosyl-(2->3)]-beta-D-galactosyl-(1->4)-beta-D-glucosyl-(1<->1')-ceramide(d18:0)(2-)
Parent class: alpha-N-glycoloylneuraminosyl-(2->3)-beta-D-galactosyl-(1->4)-N-acetyl-beta-D-glucosaminyl-(1->3)-beta-D-galactosyl-(1->3)-N-acetyl-beta-D-galactosaminyl-(1->4)-[alpha-N-glycoloylneuraminosyl-(2->3)]-beta-D-galactosyl-(1->4)-beta-D-glucosyl-(11')-ceramide(2-)
Formula: C81H136N5O51R
SMILES: C([C@@H]([C@@H](CCCCCCCCCCCCCCC)O)NC(*)=O)O[C@H]1[C@@H]([C@H]([C@@H]([C@H](O1)CO)O[C@H]2[C@@H]([C@H]([C@H]([C@H](O2)CO)O[C@H]3[C@@H]([C@H]([C@H]([C@H](O3)CO)O)O[C@H]4[C@@H]([C@H]([C@H]([C@H](O4)CO)O)O[C@H]5[C@@H]([C@H]([C@@H]([C@H](O5)CO)O[C@H]6[C@@H]([C@H]([C@H]([C@H](O6)CO)O)O[C@@]7(C[C@@H]([C@H]([C@@](O7)([C@@H]([C@@H](CO)O)O)[H])NC(CO)=O)O)C([O-])=O)O)O)NC(C)=O)O)NC(C)=O)O[C@@]8(C[C@@H]([C@H]([C@@](O8)([C@@H]([C@@H](CO)O)O)[H])NC(CO)=O)O)C([O-])=O)O)O)O
ChEBI: CHEBI:142105
Lipid structures in the class: 85